Pathway: protein lipoylation via endogenous pathway
Organism: Synechococcus sp. (strain ATCC 27144 / PCC 6301 / SAUG 1402/1) (Anacystis nidulans)

Class: Protein modification

Sub-pathway: protein N(6)-(lipoyl)lysine from octanoyl-[acyl-carrier-protein]
Step 1 of 2: Octanoyltransferase, gene lipB (syc1750_c), UniProt Q5N180, EC 2.3.1.181
  octanoyl-[ACP] + L-lysyl-[protein] = N(6)-octanoyl-L-lysyl-[protein] + holo-[ACP] + H(+) [RHEA:17665]
  Location: Cytoplasm
  Evidence for the pathway: by sequence model
